SOCS3: pathway-derived functional interactions
Reactome functional interaction network. Organism: Homo sapiens.

- SOCS3 acts on [activation] HRAS, IKZF3, KRAS, NRAS.
- SOCS3 acts on [catalysis, shared input] RPS27A, UBA52, UBB, UBC, UBE2D1, UBE2D2, UBE2D3.
- SOCS3 acts on and is inhibited (-) by [activation, inhibition] DOK2.
- SOCS3 inhibits (-) [inhibition, same complex, same reaction, shared input] LEP, LEPR.
- SOCS3 inhibits (-) [inhibition, same reaction] PTPN11, SOCS1.
- SOCS3 inhibits (-) [inhibition] CBL, CRKL, IRS1, STAT5A, STAT5B.
- SOCS3 inhibits (-) and is acted on by [activation, inhibition, same complex, same reaction, shared input] JAK2.
- SOCS3 inhibits (-) and is acted on by [activation, inhibition, same complex, same reaction] IL2RB.
- SOCS3 inhibits (-) and is acted on by [activation, inhibition, same reaction] IL2, IL2RA, IL2RG, JAK3.
- SOCS3 inhibits (-) and is acted on by [activation, inhibition] PRKCD.
- SOCS3 inhibits (-) and is acted on by [expression control, inhibition] STAT1, STAT3.
- SOCS3 is acted on by [activation, same complex, same reaction, shared input] IL6, IL6R, IL6ST, JAK1.
- SOCS3 is acted on by [activation, same complex, same reaction] LCK.
- SOCS3 is acted on by [activation, same complex, shared input] LMO4.
- SOCS3 is acted on by [catalysis] COPS2, COPS3, COPS4, COPS5, COPS6, COPS7A, COPS7B, COPS8, GPS1.
- SOCS3 is functionally linked, without direction, to [same complex, same reaction, shared input] CSF3, CSF3R, HCK, IFNA1, IFNA10, IFNA14, IFNA16, IFNA17, IFNA2, IFNA21, IFNA4, IFNA5, IFNA6, IFNA7, IFNA8, IFNAR1, IFNAR2, IFNB1, IFNG, IFNGR1, IFNGR2, LYN, STAT2, SYK, TYK2.
- SOCS3 is functionally linked, without direction, to [same complex, shared input] CAND1, CCDC22, COMMD1, CUL5, DCUN1D1, ELOB, ELOC, EPO, EPOR, GH1, GH2, GHR, IL12B, IL12RB1, IL23A, IL23R, NEDD8, PTK6, RNF7, SOCS2, UBE2F.
- SOCS3 is functionally linked, without direction, to [same complex] RBX1.
- SOCS3 is functionally linked, without direction, to [same reaction] CISH, GAB2, GRB2, SHC1, SOS1.
- SOCS3 is inhibited by (-) [inhibition, same complex, shared input] RASA1.
- SOCS3 is inhibited by (-) [inhibition, same reaction] PTPN6.
- SOCS3 is inhibited by (-) [inhibition] SH2B3.